Organism: Mus musculus
Source: miRTarBase
Content: experimentally tested microRNA to target interactions; genes are those of the organism named

Repressed targets with strong evidence (26):
- Nfat5 (nuclear factor of activated T cells 5): Luciferase reporter assay, Western blot (site TGTTT ATCTGTAGC CATTCCA); PMID 22595520
- Clcn3 (chloride channel, voltage-sensitive 3): Luciferase reporter assay, Western blot (site GCATC A C C T T T C TACATTCCA); PMID 22595520
- Utrn (utrophin): Luciferase reporter assay, Northern blot, qRT-PCR (site CCACTTTACATTATTACATTCCT); PMID 17030984
- Mmd (monocyte to macrophage differentiation-associated): Luciferase reporter assay, Microarray (site CACACACGCATTCCTCATTGTTCC); PMID 16923828
- Map4k3 (mitogen-activated protein kinase kinase kinase kinase 3): Luciferase reporter assay, Western blot (site CTGAAGAGCTGT C ACATTCCA); PMID 22595520
- Fstl1 (follistatin-like 1): Luciferase reporter assay, Northern blot, qRT-PCR (site CCAGAGGGCAAGCCCACATTCCT, CCAGAGGGCAAGCCCAAGATCCT); PMID 17030984
- Pola1 (polymerase (DNA directed), alpha 1): Immunofluorescence, Luciferase reporter assay, Microarray, Western blot, Northern blot;Other (site CCAGATGTTTCACTCACATTCCT, TTAAATACTTTGTCCTAACATTTCA); PMID 16923828
- Pim1 (Pim1, proto-oncogene, serine/threonine kinase): Luciferase reporter assay, qRT-PCR; PMID 27103465
- Adar (adenosine deaminase, RNA-specific): Immunofluorescence, Luciferase reporter assay, qRT-PCR, Western blot (site UACAAGUGACAGUAUACAUUCCU, UACAAGUGACAGUAUAC); PMID 24440912
- Sh3bgrl (SH3-binding domain glutamic acid-rich protein like): Luciferase reporter assay, Western blot (site TCCTC CAGAGGCA ACATTCCT); PMID 22595520
- Fn1 (fibronectin 1): Flow, Immunofluorescence, Luciferase reporter assay, qRT-PCR, Western blot (site UUAAUAAAAAGAUUUACAUUCCA); PMID 24040336
- Notch3 (notch 3): Luciferase reporter assay, qRT-PCR, Western blot (site TTCCTCACTTCACTGCATTCCA); PMID 19723635
- Eif4e3 (eukaryotic translation initiation factor 4E member 3): Luciferase reporter assay, qRT-PCR; PMID 24891504
- Hmgb3 (high mobility group box 3): In situ hybridization, Luciferase reporter assay, Microarray, qRT-PCR, Western blot; PMID 22912879
- Smarcd2 (SWI/SNF related BAF chromatin remodeling complex subunit D2): Luciferase reporter assay, Western blot (site AC  TTTGTACCAGAC AT TTCC); PMID 22595520
- Tlr4 (toll-like receptor 4): Luciferase reporter assay, Western blotting, qRT-PCR, Immunofluorescence, ELISA; PMID 38789583
- Smarcb1 (SWI/SNF related BAF chromatin remodeling complex subunit B1): Luciferase reporter assay, Western blot (site T C C CTTCAG-CACACATTCCA); PMID 22595520
- Pdcd10 (programmed cell death 10): Luciferase reporter assay, qRT-PCR; PMID 24891504
- Pax7 (paired box 7): Immunocytochemistry, Luciferase reporter assay, Microarray, Western blot (site ACAAAGCACCTTTCTTAAGCACTCCA, CCAAATGCATCCTCCTCCTCCACATTCCT); Immunocytochemistry, Luciferase reporter assay, Microarray, Western blot, Immunohistochemistry, Northern blot, qRT-PCR, Other, rna-seq; Immunocytochemistry, Luciferase reporter assay, Microarray, Western blot, Immunohistochemistry, Northern blot, qRT-PCR, Other, rna-seq (site ATGCATCCTCCTCCACATTCCTTGCTC, GTCCCAGCCAAGGGAGCAACATTCCAACGCT); PMID 21041476, 32277852, 20819939
- Timp3 (tissue inhibitor of metalloproteinase 3): Luciferase reporter assay (site AAAUUGUGACAUUCCAAGUUGAUUCAUUCCACUUUAGA); PMID 21731608
- Hdac4 (histone deacetylase 4): Luciferase reporter assay, Western blot (site UGUGUUUCUUUCCUCAGAACAUUCCU, CUGGUCACAGCCACGUGCUCAUUCCA); Luciferase reporter assay, qRT-PCR, Western blot; PMID 20007902, 21324893
- Meox2 (mesenchyme homeobox 2): Luciferase reporter assay, Western blot (site A-AAATGCTTTG AACATTCCA); PMID 22595520
- Gja1 (gap junction protein, alpha 1): Luciferase reporter assay, Western blot (site CUAAAAAACAUUCCA, UUGUUUGACAUUCCA); Luciferase reporter assay, Microarray, Reporter assay (site AAACTAATTTGTTTGACATTCC ); Luciferase reporter assay, qRT-PCR, Western blot (site CUACAUCCCCGCUAAAAAACAUUCCA, CUACAUCCCCGCUAAAAAACUAAGCA); Luciferase reporter assay; PMID 19933329, 16923828, 17062625, 25425000
- Hacd3 (3-hydroxyacyl-CoA dehydratase 3): Luciferase reporter assay, Microarray, Northern blot;Other; PMID 16923828
- Rarb (retinoic acid receptor, beta): Luciferase reporter assay, Western blot (site CCAGCTGTTGCAGACATTCCC); PMID 22595520
- Fzd7 (frizzled class receptor 7): Luciferase reporter assay, Western blot (site TTGGTTGAGATA A ACATTCC); PMID 22595520

Tested and not found to be a functional target (7):
- Bdnf (brain derived neurotrophic factor): Luciferase reporter assay, Microarray; PMID 16923828
- Hhip (Hedgehog-interacting protein): Luciferase reporter assay, Microarray; PMID 16923828
- Id1 (inhibitor of DNA binding 1, HLH protein): Luciferase reporter assay, Microarray; PMID 16923828
- Id2 (inhibitor of DNA binding 2): Luciferase reporter assay, Microarray; PMID 16923828
- Id3 (inhibitor of DNA binding 3): Luciferase reporter assay, Microarray; PMID 16923828
- Igsf5 (immunoglobulin superfamily, member 5): Luciferase reporter assay, Microarray; PMID 16923828
- Spry1 (sprouty RTK signaling antagonist 1): Luciferase reporter assay; PMID 19043405

Weak evidence from HITS-CLIP, PMID 19536157 (1):
- Pax3 (paired box 3)

Weak evidence from HITS-CLIP, PMID 23142080 (2):
Rnf170, Tgoln1

Weak evidence from HITS-CLIP, PMID 23597149 (6):
Mup19, Mup17, Mup14, Mup10, Mup12, Mup11

Weak evidence from HITS-CLIP, PMID 25083871 (1):
- Cpeb1 (cytoplasmic polyadenylation element binding protein 1)

microRNA: mmu-miR-206-3p
